# aroF-tyrA

Organism: Escherichia coli K-12 MG1655
Source: RegulonDB 14.5
Location: 2738948-2741150, reverse strand
Promoter sequences: the transcription start is the capital letter

Genes in order:
1. aroF (b2601): 3-deoxy-7-phosphoheptulonate synthase, Tyr-sensitive
2. tyrA (b2600): fused chorismate mutase/prephenate dehydrogenase

Transcription units:
- aroF, tyrA, from promoter aroFp (sigma70), start -51 from aroF, sequence gtaaataaaaatgtacgaaatatggattgaaaactttactttatgtgttatcgttacgtcAtcctcgctgaggatcaacta; activated by SoxR; repressed by TyrR-L-tyrosine; ends at a mapped terminator. Weak evidence, PMID 2857723, 6396419, 31964733, 30810277, 3041242, 3294794, 3001025.
